GDI2: innate immunity interactions
Curated in InnateDB. Organism: Homo sapiens.

GDI2 interacts with ELAVL1 (physical association; GDI2 rna). anti bait coimmunoprecipitation, epithelial cell, cervical cancer cell line, PMID 19322201
ISG15 interacts with GDI2 (physical association). affinity chromatography technology, PMID 16009940; unspecified method, epithelial cell, cervical cancer cell line, PMID 16009940
Ubiquitination reaction involving GDI2 and UBB (ubiquitination reaction). ubiquitinase assay, T cell, T-lymphocyte cell line, PMID 24816145